Reaction: UDP + 1-18:1-2-16:0-digalactosyldiacylglycerol = UDP-alpha-D-galactose + 1-18:2-2-16:1-monogalactosyldiacylglycerol
Not balanced or not checked.
Compounds:
- UDP (MNXM1102128; chebi:58223), C9H11N2O12P2, charge -3, SMILES O=C1C=CN([C@@H]2O[C@H](COP(=O)([O-])OP(=O)([O-])[O-])[C@@H](O)[C@H]2O)C(=O)N1
- 1-18:1-2-16:0-digalactosyldiacylglycerol (MNXM13871; metacycM:CPD-8160), C49H90O15, charge 0, SMILES CCCCCCCC/C=C\CCCCCCCC(=O)OC[C@H](CO[C@@H]1O[C@H](CO[C@@H]2O[C@H](CO)[C@H](O)[C@H](O)[C@H]2O)[C@H](O)[C@H](O)[C@H]1O)OC(=O)CCCCCCCCCCCCCCC
- UDP-alpha-D-galactose (MNXM1104754; chebi:66914), C15H22N2O17P2, charge -2, SMILES O=C1C=CN([C@@H]2O[C@H](COP(=O)([O-])OP(=O)([O-])O[C@H]3O[C@H](CO)[C@H](O)[C@H](O)[C@H]3O)[C@@H](O)[C@H]2O)C(=O)N1
- 1-18:2-2-16:1-monogalactosyldiacylglycerol (MNXM6593; metacycM:CPD-8075), C43H76O10, charge 0, SMILES CCCCC/C=C\C/C=C/CCCCCCCC(=O)OC[C@H](CO[C@@H]1O[C@H](CO)[C@H](O)[C@H](O)[C@H]1O)OC(=O)CCCCC/C=C\CCCCCCCC

The same reaction in each source database:
- ModelSEED: UDP-galactose + 4 H+ + 1-(9Z,12Z-octadecadienoyl)-2-(7Z-hexadecenoyl)-3-O-beta-D-galactosyl-sn-glycerol = UDP + 1-18:1-2-16:0-digalactosyldiacylglycerol

Names: Digalactosyldiacylglycerol synthase; RXN-1225.c.chlamyexp.CPD-8075_CPD-8160; digalactosyldiacylglycerol synthase
EC numbers: 2.4.1.241 (digalactosyldiacylglycerol synthase)
Source identifiers: ModelSEED rxn38939
MetaNetX MNXR182629
